Calsyntenin-1 (gene CLSTN1, UniProt O94985, HMDBP07634, locus 1p36.22); also called Alc-alpha, Alcadein-alpha, Alzheimer-related cadherin-like protein, C-terminal fragment 1-alpha, CTF1-alpha, Non-classical cadherin XB31alpha, SAlc-alpha, Soluble Alc-alpha

Organism: Homo sapiens
Location: Nucleus; Golgi apparatus membrane; Endoplasmic reticulum membrane; Single-pass type I membrane protein; Single-pass type I membrane protein; Cell junction; synapse; Cell projection; postsynaptic cell membrane
General function: Involved in calcium ion binding
Specific function: Induces KLC1 association with vesicles and functions as a cargo in axonal anterograde transport. Complex formation with APBA2 and APP, stabilizes APP metabolism and enhances APBA2- mediated suppression of beta-APP40 secretion, due to the retardation of intracellular APP maturation. In complex with APBA2 and C99, a C-terminal APP fragment, abolishes C99 interaction with PSEN1 and thus APP C99 cleavage by gamma-secretase, most probably through stabilization of the direct interaction between APBA2 and APP. The intracellular fragment AlcICD suppresses APBB1-dependent transactivation stimulated by APP C-terminal intracellular fragment (AICD), most probably by competing with AICD for APBB1- binding. May modulate calcium-mediated postsynaptic signals
Domains: Cadherin (PF00028)

Associated metabolites:
Calcium

Gene Ontology:
Component: cell part; membrane
Function: ion binding; cation binding; metal ion binding; binding; calcium ion binding
Process: cellular process; cell adhesion; cell-cell adhesion; homophilic cell adhesion

References:
PMID 14702039, PMID 15489334, PMID 16710414, PMID 10048485, PMID 12972431, PMID 15037614, PMID 12498782, PMID 17332754